TRIM62 (tripartite motif containing 62)
Signalling relations curated in SPIKE. Organism: Homo sapiens.

- Interacts with: SKIL (Y2H) [PMID 15231748]; SMAD2 (Y2H) [PMID 15231748]